Increase, Pro-Inflammatory Mediators
Key event 2097, AOP-Wiki

Level of organisation: Tissue
Component: process inflammatory response (GO:0006954), action increased
Upstream events: Tissue resident cell activation
Downstream events: Impairment, Learning and memory; Increase, Abnormal Neural Remodeling
Taxa (evidence): human (low), rat (low), mouse (low)
Life stages: Not Otherwise Specified (moderate)
Sex: Mixed (moderate)

Part of:
- Deposition of Energy Leading to Learning and Memory Impairment (AOP 483, as key event)

How it works:
(Adapted from KE 1493 - in blue)
Inflammatory mediators are soluble, diffusible molecules that act locally at the site of tissue damage and infection, and at more distant sites. They can be divided into exogenous and endogenous mediators.
Exogenous mediators of inflammation are bacterial products or toxins like endotoxin or lipopolysaccharides (LPS). Endogenous mediators of inflammation are produced from within the (innate and adaptive) immune system itself, as well as other systems. They can be derived from molecules that are normally present in the plasma in an inactive form, such as peptide fragments of some components of complement, coagulation, and kinin systems. Or they can be released at the site of injury by a number of cell types that either contain them as preformed molecules within storage granules, e.g. histamine, or which can rapidly switch on the machinery required to synthesize the mediators.
Pro-inflammatory mediators can have dual properties of anti-inflammatory and pro-inflammatory effects, dysregulation of the balance can lead to chronic inflammation which is implicated in many diseases such as cardiovascular diseases, neurodegenerative diseases or cancer
Examples of pro-inflammatory mediators are provided below in Table 1.
Table 1: a non-exhaustive list of examples for pro-inflammatory mediators
Classes of inflammatory mediators | Examples
Pro-inflammatory cytokines | TNF- α, Interleukins (IL-1, IL-6, IL-8), Interferons (IFN-γ), chemokines (CXCL, CCL, GRO-α, MCP-1), GM-CSF
Prostaglandins | PGE2
Bioactive peptides | Bradykinin
Vasoactive amines | histamine, serotonin
Reactive oxygen species (ROS) | O2-, H2O2
Reactive nitrogen species (RNS) | NO, iNOS
The increased production of pro-inflammatory mediators can have negative consequences on the parenchymal cells leading even to cell death, as described for TNF-a or peroxynitrite on neurons (Brown and Bal-Price, 2003). Along with TNF-α, IL-1β and IL-6 have been shown to exhibit negative consequences on neurogenesis and neuronal precursor cell proliferation when overexpressed. IFN-γ is also associated with neuronal damage, although it is not as extensively studied compared to TNF-α, IL-1β and IL-6. These cytokines are normally involved in brain homeostasis and maintaining tissue repair following an injury, although it can have negative consequences (Fan & Pang, 2017). In addition, via a feedback loop, they can act on the reactive resident cells thus maintaining or exacerbating their reactive state; and by modifying elements of their signalling pathways, they can favour the M1 phenotypic polarization and the chronicity of the inflammatory process (Taetzsch et al., 2015). 
Studies show that the dysregulation of pro-inflammatory mediators can influence both cancer and non-cancer outcomes. Excessive/persistent pro-inflammatory signaling due to injury or exposure to chronic exposures can create an environment conducive to cellular transformation, proliferation. In autoimmune diseases, aberrant immune responses driven by pro-inflammatory cytokines like IL-6 and TNF-α lead to chronic inflammation, tissue damage, and organ dysfunction. Neurodegenerative disorders, such as Alzheimer's disease, involve dysregulated pro-inflammatory mediators like IL-1β and TNF-α, contributing to neuronal degeneration. Basically, this event occurs equally in various tissues and does not require tissue-specific descriptions. Nevertheless, there are some specificities such as the release of glutamate by brain reactive glial cells (Brown and Bal-Price, 2003; Vesce et al., 2007). The differences may rather reside in the type of insult favouring the increased expression and/or release of a specific class of inflammatory mediators, as well the time after the insult reflecting different stages of the inflammatory process. For these reasons, the analyses of the changes of a battery of inflammatory mediators rather than of a single one is a more adequate measurement of this KE.

How it is measured or detected:
Listed below are common methods for detecting the KE, however there may be other comparable methods that are not listed.
Assay | Reference | Description | OECD Approved Assay
RT-qPCR Q-PCR | (Veremeyko et al., 2012; Alwine et al, 1977; Forlenza et al., 2012) | Measures mRNA expression of cytokines, chemokines and inflammatory markers | No
Immunoblotting (western blotting) | (Lee et al., 2008) | Uses antibodies specific to proteins of interest, can used to detect presence of pro-inflammatory mediators in samples of cell or tissue lysate | No
Whole blood stimulation assay | (Thurm & Halsey, 2005) | Detects inflammatory cytokines in blood | No
Imaging tests | (Rollins & Miskolci, 2014) | A qualitative technique using a cytokine specific antibodies and fluorophores can be used to visualize expression patterns, subcellular location of the target and protein-protein interactions. Common examples include double immunofluorescence confocal microscopy or other molecular imaging modalities. | No
Flow-cytometry | (Karanikas et al., 2000) | Detects the intracellular cytokines with stimulation. | No
Immunoassays (ex. enzyme-linked immunosorbent assay (ELISA), enzyme-linked immunospot (ELISpot), radioimmunoassay) | (Amsen et al., 2009; Engvall & Perlmann, 1972; Ji & Forsthuber, 2016; Goldsmith, 1975) | Plate based assay technique using antibodies to detect presence of a protein in a liquid sample. Can be used to identify presence of an inflammatory cytokine of interest especially when in low concentrations. | No
Inflammatory cytokine arrays | (Amsen et al., 2009) | Similar to the ELISA, except using a membrane-based rather than plate-based approach. Can be used to measure multiple cytokine targets concurrently. | No
Immunohistochemistry (IHC) | (Amsen et al., 2009; Coons et al., 1942) | Immobilized tissue or cell cultures are stained using antibodies for specificity of ligands of interest. Versions of the assays can be used to visualize localization of inflammatory cytokines. | No

Taxonomic applicability:
Taxonomic applicability: The inflammatory response and increase of the pro-inflammatory mediators has been observed across species from simple invertebrates such as Daphnia to higher order vertebrates (Weavers & Martin, 2020).
Life stage applicability: This key event is not life stage specific (Kalm et al., 2013; Veeraraghan et al., 2011; Hladik & Tapio, 2016).
Sex applicability: Most studies conducted were on male models, although sex-dependent differences in pro-inflammatory markers have been previously reported (Cekanaviciute et al., 2018; Parihar et al., 2020).
Evidence for perturbation by a prototypic stressor: There is evidence of the increase of pro-inflammatory mediators following perturbation from a variety of stressors including exposure to ionizing radiation. (Abdel-Magied et al., 2019; Cho et al., 2017; Gaber et al., 2003; Ismail et al., 2016; Kim et al. 2002; Lee et al., 2010; Parihar et al., 2018)

References:
Abdel-Magied, N., S. M., Shedid and Ahmed, A. G. (2019), “Mitigating effect of biotin against irradiation-induced cerebral cortical and hippocampal damage in the rat brain tissue”, Environmental Science and Pollution Research, Vol. 26/13, Springer, London, https://doi.org/10.1007/S11356-019-04806-X.
Alwine, J. C., D. J. Kemp and G. R. Stark (1977), “Method for detection of specific RNAs in agarose gels by transfer to diazobenzyloxymethyl-paper and hybridization with DNA probes”, Proceedings of the National Academy of Sciences of the United States of America, Vol. 74/12, United States National Academy of Sciences, Washington, D.C., https://doi.org/10.1073/pnas.74.12.5350
Amsen, D., de Visser, K. E., and Town, T. (2009), “Approaches to determine expression of inflammatory cytokines”, in Inflammation and Cancer, Humana Press, Totowa, https://doi.org/10.1007/978-1-59745-447-6_5
Brown, G. C., and A. Bal-Price (2003), “Inflammatory neurodegeneration mediated by nitric oxide, glutamate, and mitochondria”, Molecular Neurobiology, Vol. 27/3, Springer, London, https://doi.org/10.1385/MN:27:3:325
Cekanaviciute, E., S. Rosi and S. Costes. (2018), "Central Nervous System Responses to Simulated Galactic Cosmic Rays", International Journal of Molecular Sciences, Vol. 19/11, Multidisciplinary Digital Publishing Institute (MDPI) AG, Basel,  https://doi.org/10.3390/ijms19113669. 
Cho, H. J. et al. (2017), “Role of NADPH Oxidase in Radiation-induced Pro-oxidative and Pro-inflammatory Pathways in Mouse Brain”, International Journal of Radiation Biology, Vol. 93/11, Informa, London, https://doi.org/10.1080/09553002.2017.1377360.
Coons, A. H. et al. (1942), “The Demonstration of Pneumococcal Antigen in Tissues by the Use of Fluorescent Antibody”, The Journal of Immunology, Vol. 45/3, American Association of Immunologists, Minneapolis, pp. 159-169
Engvall, E., and P. Perlmann (1972), “Enzyme-Linked Immunosorbent Assay, Elisa”, The Journal of Immunology, Vol. 109/1, American Association of Immunologists, Minneapolis, pp. 129-135
Fan, L. W. and Y. Pang. (2017), "Dysregulation of neurogenesis by neuroinflammation: Key differences in neurodevelopmental and neurological disorders", Neural Regeneration Research, Vol. 12/3, Wolters Kluwer, Alphen aan den Rijn, https://doi.org/10.4103/1673-5374.202926. 
Forlenza, M. et al. (2012), “The use of real-time quantitative PCR for the analysis of cytokine mRNA levels” in Cytokine Protocols, Springer, New York, https://doi.org/10.1007/978-1-61779-439-1_2 
Gaber, M. W. et al. (2003), “Differences in ICAM-1 and TNF-alpha expression between large single fraction and fractionated irradiation in mouse brain”, International Journal of Radiation Biology, Vol. 79/5, Informa, London, https://doi.org/10.1080/0955300031000114738.
Goldsmith, S. J. (1975), "Radioimmunoassay: Review of basic principles", Seminars in Nuclear Medicine, Vol. 5/2, https://doi.org/10.1016/S0001-2998(75)80028-6.
Hladik, D. and S. Tapio. (2016), "Effects of ionizing radiation on the mammalian brain", Mutation Research/Reviews in Mutation Research, Vol. 770, Elsevier B. b., Amsterdam, https://doi.org/10.1016/j.mrrev.2016.08.003. 
Ismail, A. F. M., A.A.M. Salem and M.M.T. Eassawy (2016), “Modulation of gamma-irradiation and carbon tetrachloride induced oxidative stress in the brain of female rats by flaxseed oil”, Journal of Photochemistry and Photobiology B: Biology, Vol. 161, Elsevier, Amsterdam, https://doi.org/10.1016/J.JPHOTOBIOL.2016.04.031.
Ji, N. and T. G. Forsthuber. (2014), "ELISPOT Techniques" (pp. 63–71), https://doi.org/10.1007/7651_2014_111.
Kalm, M., K. Roughton and K. Blomgren. (2013), "Lipopolysaccharide sensitized male and female juvenile brains to ionizing radiation", Cell Death & Disease, Vol. 4/12, Nature Publishing Group, Berlin, https://doi.org/10.1038/cddis.2013.482.
Karanikas, V. et al. (2000), “Flow cytometric measurement of intracellular cytokines detects immune responses in MUC1 immunotherapy”, Clinical Cancer Research, Vol. 6/3, American Association for Cancer Research, Philadelphia, pp. 829–837
Kim, S. H. et al. (2002), “Expression of TNF-alpha and TGF-beta 1 in the rat brain after a single high-dose irradiation”, Journal of Korean Medical Science, Vol. 17/2, Korean Medical Association, Seoul, https://doi.org/10.3346/JKMS.2002.17.2.242.
Lee, J. W. et al. (2008), “Neuro-inflammation induced by lipopolysaccharide causes cognitive impairment through enhancement of beta-amyloid generation”, Journal of Neuroinflammation, Vol. 5/1, BioMed Central, London, https://doi.org/10.1186/1742-2094-5-37
Lee, W. H. et al. (2010), “Irradiation induces regionally specific alterations in pro-inflammatory environments in rat brain”, International Journal of Radiation Biology, Vol. 86/2, Informa, London, https://doi.org/10.3109/09553000903419346.
Parihar, V. K. et al. (2018), “Persistent nature of alterations in cognition and neuronal circuit excitability after exposure to simulated cosmic radiation in mice”, Experimental Neurology, Vol. 305, Elsevier, Amsterdam, https://doi.org/10.1016/J.EXPNEUROL.2018.03.009.
Parihar, V. K. et al. (2020), "Sex-Specific Cognitive Deficits Following Space Radiation Exposure", Frontiers in Behavioral Neuroscience, Vol. 14, https://doi.org/10.3389/fnbeh.2020.535885.
Rollins, J. and V. Miskolci (2014), “Immunofluorescence and subsequent confocal microscopy of intracellular TNF in human neutrophils” in Cytokines Bioassays, Springer, London, https://doi.org/10.1007/978-1-4939-0928-5_24
Taetzsch, T. et al. (2015), "Redox regulation of NF-κB p50 and M1 polarization in microglia", Glia, Vol. 63/3, John Wiley & Sons, Hoboken, https://doi.org/10.1002/glia.22762.
Thurm, C. W. and J. F. Halsey (2005), “Measurement of Cytokine Production Using Whole Blood”, in Current Protocols in Immunology, John Wiley & Sons, Inc., Hoboken, https://doi.org/10.1002/0471142735.im0718bs66
Veeraraghavan, J. et al. (2011), "Low-dose γ-radiation-induced oxidative stress response in mouse brain and gut: Regulation by NFκB–MnSOD cross-signaling", Mutation Research/Genetic Toxicology and Environmental Mutagenesis, Vol. 718/1–2, Elsevier, Amsterdam, https://doi.org/10.1016/j.mrgentox.2010.10.006.
Veremeyko, T. et al. (2012), “Detection of microRNAs in microglia by real-time PCR in normal CNS and during neuroinflammation”, Journal of Visualized Experiments: JoVE, Vol. 65, MyJove Corporation, Cambridge, https://doi.org/10.3791/4097
Vesce, S. et al. (2007), “Glutamate release from astrocytes in physiological conditions and in neurodegenerative disorders characterized by neuroinflammation”, International Review of Neurobiology, Vol. 82, Elsevier, Amsterdam, https://doi.org/10.1016/S0074-7742(07)82003-4
Weavers, H. and P. Martin (2020), “The cell biology of inflammation: From common traits to remarkable immunological adaptations”, Journal of Cell Biology, Vol. 219, Rockefeller University Press, New York, https://doi.org/10.1083/jcb.202004003